Lmod3 (MGI:MGI:2444169)
GO-CAM causal activity model. Organism: Mus musculus.

Annotated activities:
- Lmod3 has protein binding; input Klhl40 [physical interaction: PMID 24960163]
Other statements:
- Lmod3 (located in A band (part of skeletal muscle fiber)) [direct assay: PMID 24960163]